Published model iRS1563: 4-hydroxyphenylacetate degradation
Organism: Zea mays
2 reactions and 14 genes.
The model file names no subsystems; reactions are grouped by the subsystem or pathway that their identifiers have in BiGG, VMH, KEGG or MetaCyc, so a group may be only a fragment of its pathway.

reaction | equation | compartment | EC | gene rule | PMID
rxn02882 | H2O + 2-Oxohept-3-enedioate <-> 4-Hydroxy-2-oxo-heptanedioate | cytoplasm | - | LOC100280338 [GRMZM2G430680] or LOC103651634 [GRMZM2G021422] or LOC103627780 [GRMZM2G404762] or LOC103627780 [GRMZM2G404762] or LOC100282615 [GRMZM2G051262] or GRMZM2G068378 or LOC100282635 [GRMZM2G068710] or LOC103627780 [GRMZM2G404762] or LOC100280338 [GRMZM2G430680] or LOC103627780 [GRMZM2G404762] or LOC103627780 [GRMZM2G404762] or LOC103627568 [GRMZM2G075265] or LOC100382408 [GRMZM2G130046] or LOC100382408 [GRMZM2G130046] or LOC100192061 [GRMZM2G100652] or LOC100384825 [GRMZM2G056036] or LOC100192477 [GRMZM2G000937] or LOC100193858 [GRMZM2G048762] or LOC100278369 [GRMZM2G023884] | -
4-hydroxy-2-oxo-heptandioate succinate semialdehyde-lyase (pyruvate-forming) | 4-Hydroxy-2-oxo-heptanedioate -> Pyruvate + Succinate semialdehyde | cytoplasm | - | LOC100192102 [GRMZM2G124434] | -

Genes: LOC100192102, LOC100280338, LOC103651634, LOC103627780, LOC100282615, GRMZM2G068378, LOC100282635, LOC103627568, LOC100382408, LOC100192061, LOC100384825, LOC100192477, LOC100193858, LOC100278369